Pathway: gluconeogenesis
Organism: Listeria monocytogenes serotype 4b (strain F2365)

Class: Carbohydrate biosynthesis

Member: Fructose-1,6-bisphosphatase class 3, gene fbp (LMOf2365_0847), UniProt Q721Y7, EC 3.1.3.11
  beta-D-fructose 1,6-bisphosphate + H2O = beta-D-fructose 6-phosphate + phosphate [RHEA:11064]
  Cofactors: Mn(2+)
  Evidence for the pathway: by sequence model
Member: Glucose-6-phosphate isomerase, gene pgi (LMOf2365_2338), UniProt Q71X61, EC 5.3.1.9
  alpha-D-glucose 6-phosphate = beta-D-fructose 6-phosphate [RHEA:11816]
  Location: Cytoplasm
  Function: Catalyzes the reversible isomerization of glucose-6-phosphate to fructose-6-phosphate.
  Evidence for the pathway: by sequence model
Member: Triosephosphate isomerase 1, gene tpiA1 (LMOf2365_2430), UniProt Q71WW9, EC 5.3.1.1
  D-glyceraldehyde 3-phosphate = dihydroxyacetone phosphate [RHEA:18585]
  Location: Cytoplasm
  Function: Involved in the gluconeogenesis. Catalyzes stereospecifically the conversion of dihydroxyacetone phosphate (DHAP) to D-glyceraldehyde-3-phosphate (G3P).
  Evidence for the pathway: by sequence model
Member: Probable triosephosphate isomerase 2, gene tpiA2 (LMOf2365_0366), UniProt Q723V9, EC 5.3.1.1
  D-glyceraldehyde 3-phosphate = dihydroxyacetone phosphate [RHEA:18585]
  Location: Cytoplasm
  Evidence for the pathway: by similarity
